Enzyme: PRPF4B (pre-mRNA processing factor kinase PRP4K)
Species: Homo sapiens
Database: iPTMnet

Substrates (phosphorylation sites) (1):
- ELK1 (ETS transcription factor ELK1): T417 (SIGNOR); PMID 10799319
